L-valine biosynthesis in Prochlorococcus marinus (strain SARG / CCMP1375 / SS120)

Class: Amino-acid biosynthesis

Sub-pathway: L-valine from pyruvate
Step 2 of 4: Ketol-acid reductoisomerase (NADP(+)), gene ilvC (Pro_1389), UniProt Q7VAR8, EC 1.1.1.86
  (2R)-2,3-dihydroxy-3-methylbutanoate + NADP(+) = (2S)-2-acetolactate + NADPH + H(+) [RHEA:22068]
  (2R,3R)-2,3-dihydroxy-3-methylpentanoate + NADP(+) = (S)-2-ethyl-2-hydroxy-3-oxobutanoate + NADPH + H(+) [RHEA:13493]
  Cofactors: Mg(2+)
  Function: Involved in the biosynthesis of branched-chain amino acids (BCAA). Catalyzes an alkyl-migration followed by a ketol-acid reduction of (S)-2-acetolactate (S2AL) to yield (R)-2,3-dihydroxy-isovalerate. In the isomerase reaction, S2AL is rearranged via a Mg-dependent methyl migration to produce 3-hydroxy-3-methyl-2-ketobutyrate (HMKB). In the reductase reaction, this 2-ketoacid undergoes a metal-dependent reduction by NADPH to yield (R)-2,3-dihydroxy-isovalerate.
  Evidence for the pathway: by sequence model
Step 3 of 4: Dihydroxy-acid dehydratase, gene ilvD (Pro_0847), UniProt Q7VC95, EC 4.2.1.9
  (2R)-2,3-dihydroxy-3-methylbutanoate => 3-methyl-2-oxobutanoate + H2O [RHEA:24809]
  (2R,3R)-2,3-dihydroxy-3-methylpentanoate => (S)-3-methyl-2-oxopentanoate + H2O [RHEA:27694]
  Cofactors: [2Fe-2S] cluster, Mg(2+)
  Function: Functions in the biosynthesis of branched-chain amino acids. Catalyzes the dehydration of (2R,3R)-2,3-dihydroxy-3-methylpentanoate (2,3-dihydroxy-3-methylvalerate) into 2-oxo-3-methylpentanoate (2-oxo-3-methylvalerate) and of (2R)-2,3-dihydroxy-3-methylbutanoate (2,3-dihydroxyisovalerate) into 2-oxo-3-methylbutanoate (2-oxoisovalerate), the penultimate precursor to L-isoleucine and L-valine, respectively.
  Evidence for the pathway: by sequence model
